Possible Homo sapiens genes, matched automatically to the figure's text: WNT1, WNT5A, WNT6, WNT7A, WNT8A, WNT8B, WNT10B, WNT2B, WNT16, WNT2, WNT3, WNT7B, WNT11, WNT9A, WNT9B, WNT4, WNT10A, WNT5B, WNT3A, BAX, TP53, BIRC5, CTNNB1

Caption: Acute injury to the kidneys results in death and injury to tubular epithelial cells. These damaged cells secrete both Wnts and pro-inflammatory cytokines, resulting in recruitment of macrophages, which further contribute to Wnt pathway activation. Activation of Wnt/β-catenin signaling in tubular epithelium has many downstream effects which primarily result in proliferation or prevention of apoptosis. Apoptosis is prevented through the inhibition of pro-apoptotic Bax, mediated by β-catenin-dependent phosphorylation of Akt and/or inhibition of p53. Wnt/ β-catenin signaling also promotes cell survival through increased expression of survivin. The target genes activated by Wnt/β-catenin signaling include cyclin D and cMyc, both of which are pro-proliferative proteins. Proliferation helps to replace cells killed during the injury and differentiation of these injured and replacement cells leads to recovery. This figure was created with Biorender.com. Abbreviations: Bax, B-cell lymphoma-2 (Bcl-2) associated X protein; Akt, protein kinase B; TCF, T-cell factor.
Paper: Wnt/β-catenin in Acute Kidney Injury and Progression to Chronic Kidney Disease. Tessa Huffstater, et al. Semin Nephrol. ;40(2):126-137. PMC7172007, F2
Pathway figure: Effect of Wnt signaling in acute kidney injury
